Pathway: chorismate biosynthesis
Organism: Caulobacter vibrioides (strain ATCC 19089 / CIP 103742 / CB 15) (Caulobacter crescentus)

Class: Metabolic intermediate biosynthesis

Sub-pathway: chorismate from D-erythrose 4-phosphate and phosphoenolpyruvate
Step 2 of 7: 3-dehydroquinate synthase, gene aroB (CC_3009), UniProt Q9A434, EC 4.2.3.4
  7-phospho-2-dehydro-3-deoxy-D-arabino-heptonate = 3-dehydroquinate + phosphate [RHEA:21968]
  Cofactors: NAD(+), Co(2+), Zn(2+)
  Location: Cytoplasm
  Evidence for the pathway: by sequence model
Step 3 of 7: 3-dehydroquinate dehydratase, gene aroQ (CC_1882), UniProt Q9A744, EC 4.2.1.10
  3-dehydroquinate = 3-dehydroshikimate + H2O [RHEA:21096]
  Function: Catalyzes a trans-dehydration via an enolate intermediate.
  Evidence for the pathway: by sequence model
Step 4 of 7: Shikimate dehydrogenase (NADP(+)), gene aroE (CC_0003), UniProt Q9AC57, EC 1.1.1.25
  shikimate + NADP(+) = 3-dehydroshikimate + NADPH + H(+) [RHEA:17737]
  Function: Involved in the biosynthesis of the chorismate, which leads to the biosynthesis of aromatic amino acids. Catalyzes the reversible NADPH linked reduction of 3-dehydroshikimate (DHSA) to yield shikimate (SA).
  Evidence for the pathway: by sequence model
Step 5 of 7: Shikimate kinase, gene aroK (CC_3008), UniProt Q9A435, EC 2.7.1.71
  shikimate + ATP = 3-phosphoshikimate + ADP + H(+) [RHEA:13121]
  Cofactors: Mg(2+)
  Location: Cytoplasm
  Function: Catalyzes the specific phosphorylation of the 3-hydroxyl group of shikimic acid using ATP as a cosubstrate.
  Evidence for the pathway: by sequence model
Step 6 of 7: 3-phosphoshikimate 1-carboxyvinyltransferase, gene aroA (CC_3589), UniProt Q9A2H2, EC 2.5.1.19
  3-phosphoshikimate + phosphoenolpyruvate => 5-O-(1-carboxyvinyl)-3-phosphoshikimate + phosphate [RHEA:21256]
  Location: Cytoplasm
  Evidence for the pathway: by sequence model
Step 7 of 7: Chorismate synthase, gene aroC (CC_3154), UniProt Q9A3P8, EC 4.2.3.5
  5-O-(1-carboxyvinyl)-3-phosphoshikimate = chorismate + phosphate [RHEA:21020]
  Cofactors: FMNH2
  Function: Catalyzes the anti-1,4-elimination of the C-3 phosphate and the C-6 proR hydrogen from 5-enolpyruvylshikimate-3-phosphate (EPSP) to yield chorismate, which is the branch point compound that serves as the starting substrate for the three terminal pathways of aromatic amino acid biosynthesis. This reaction introduces a second double bond into the aromatic ring system.
  Evidence for the pathway: by sequence model
